HOPS tethering complex
Organism: Caenorhabditis elegans
Complex Portal accession: CPX-1136
Also called: Homotypic fusion and vacuole protein sorting complex; Rab-7 GEF complex; VPS-C/HOPS complex

Multisubunit tethering complex involved in endo-lysosomal vesicle trafficking and lysosome biogenesis by cross-linking two membranes, and facilitating the formation of a SNARE complex during fusion. Required for the delivery of vacuolar proteins and homotypic fusion of vacuoles and controls the clearance of late endosomes and autophagosomes during heterophagy and autophagy through promoting fusion of these vesicles with the vacuole. Controls homotypic vacuole-vacuole fusion by regulating vesicle docking to the vacuole through its interaction with soluble SNAREs, the GTP-bound form of the Rab protein rab-7 and phosphoinositides. Proposed to be involved in the rab-5-to-rab-7 endosome conversion probably by the sand-1/ccz-1 complex (CPX-1135), and via binding SNAREs and SNARE complexes to mediate tethering and docking events during SNARE-mediated membrane fusion. Functions in late endosomes/lysosomes and during endosome maturation, replaces the early endosome tethering complex CORVET (CPX-1137).

Gene Ontology: HOPS complex (GO:0030897); vacuole fusion, non-autophagic (GO:0042144)

Components:
vps-33.1 (Vacuolar protein sorting-associated protein 33A, UniProt P34260)
vps-11 (Vacuolar protein sorting-associated protein 11 homolog, UniProt Q09600)
vps-16 (Vacuolar protein sorting-associated protein 16 homolog, UniProt Q11182)
vps-41 (Vacuolar protein sorting-associated protein 41 homolog, UniProt Q19954)
vps-39 (Vacuolar protein sorting-associated protein 39 homolog, UniProt Q1ZXS5)
vps-18 (Vacuolar protein sorting-associated protein 18 homolog, UniProt Q23194)

Evidence: biological system reconstruction evidence based on inference from background scientific knowledge used in manual assertion (ECO:0005547)
References: PMID 24501423, PMID 20434987